Candidate Homo sapiens genes, from OCR of the figure and alias matching: IL25, IL33, TSLP

Caption: Immune stimulus (e.g. helminth) leads to tissue damage and secretion of the cytokines IL-33 and TSLP. TSLP activates DCs to adopt a Th2-promoting phenotype and migrate to lymphoid organs to activate T cells. IL-33 signals on ILC2 leading to the recruitment of eosinophils through the secretion of IL-5. ILC2s also sense the increased production of IL-25 by tuft cells and secrete IL-13 which feeds back on goblet cells leading to increased mucus production. Negative regulatory mechanisms at the barrier include inhibition of NF-κB signaling in epithelial cells through the action of A20 (1). During homeostasis, mucus limits inflammation by inducing a regulatory pathway in DCs in the context of antigen uptake (2). Similarly, an intact epithelium provides immunoregulatory signals that limit ILC2 activation (3). Abbreviations: DC, dendritic cell; IL, interleukin; ILC2, type 2 innate lymphoid cell; TSLP, thymic stromal lymphopoietin.
Paper: Negative Regulation of Type 2 Immunity. Dimitri A. de Kouchkovsky, et al. Trends Immunol. ;38(3):154-167. PMC5510550, F1
Pathway figure: Negative Regulation of Type 2 Immunity
